Pathway: peptidoglycan biosynthesis
Organism: Pectobacterium carotovorum subsp. carotovorum (strain PC1)

Class: Cell wall biogenesis

Member: D-alanine--D-alanine ligase, gene ddl (PC1_3590), UniProt C6DEU1, EC 6.3.2.4
  2 D-alanine + ATP = D-alanyl-D-alanine + ADP + phosphate + H(+) [RHEA:11224]
  Cofactors: Mg(2+), Mn(2+)
  Location: Cytoplasm
  Function: Cell wall formation.
  Evidence for the pathway: by sequence model
Member: Phospho-N-acetylmuramoyl-pentapeptide-transferase, gene mraY (PC1_3595), UniProt C6DEU6, EC 2.7.8.13
  UDP-N-acetyl-alpha-D-muramoyl-L-alanyl-gamma-D-glutamyl-meso-2,6-diaminopimeloyl-D-alanyl-D-alanine + di-trans,octa-cis-undecaprenyl phosphate = di-trans,octa-cis-undecaprenyl diphospho-N-acetyl-alpha-D-muramoyl-L-alanyl-D-glutamyl-meso-2,6-diaminopimeloyl-D-alanyl-D-alanine + UMP [RHEA:28386]
  Cofactors: Mg(2+)
  Location: Cell inner membrane; Multi-pass membrane protein
  Evidence for the pathway: by sequence model
Member: Biosynthetic peptidoglycan transglycosylase, gene mtgA (PC1_0303), UniProt C6DIR2, EC 2.4.99.28
  [GlcNAc-(1->4)-Mur2Ac(oyl-L-Ala-gamma-D-Glu-L-Lys-D-Ala-D-Ala)](n)-di-trans,octa-cis-undecaprenyl diphosphate + beta-D-GlcNAc-(1->4)-Mur2Ac(oyl-L-Ala-gamma-D-Glu-L-Lys-D-Ala-D-Ala)-di-trans,octa-cis-undecaprenyl diphosphate = [GlcNAc-(1->4)-Mur2Ac(oyl-L-Ala-gamma-D-Glu-L-Lys-D-Ala-D-Ala)](n+1)-di-trans,octa-cis-undecaprenyl diphosphate + di-trans,octa-cis-undecaprenyl diphosphate + H(+) [RHEA:23708]
  Location: Cell inner membrane; Single-pass membrane protein
  Function: Peptidoglycan polymerase that catalyzes glycan chain elongation from lipid-linked precursors.
  Evidence for the pathway: by sequence model
Member: UDP-N-acetylglucosamine 1-carboxyvinyltransferase, gene murA (PC1_0287), UniProt C6DIP6, EC 2.5.1.7
  phosphoenolpyruvate + UDP-N-acetyl-alpha-D-glucosamine = UDP-N-acetyl-3-O-(1-carboxyvinyl)-alpha-D-glucosamine + phosphate [RHEA:18681]
  Location: Cytoplasm
  Evidence for the pathway: by sequence model
Member: UDP-N-acetylmuramate--L-alanine ligase, gene murC (PC1_3591), UniProt C6DEU2, EC 6.3.2.8
  UDP-N-acetyl-alpha-D-muramate + L-alanine + ATP = UDP-N-acetyl-alpha-D-muramoyl-L-alanine + ADP + phosphate + H(+) [RHEA:23372]
  Location: Cytoplasm
  Function: Cell wall formation.
  Evidence for the pathway: by sequence model
Member: UDP-N-acetylglucosamine--N-acetylmuramyl-(pentapeptide) pyrophosphoryl-undecaprenol N-acetylglucosamine transferase, gene murG (PC1_3592), UniProt C6DEU3, EC 2.4.1.227
  di-trans,octa-cis-undecaprenyl diphospho-N-acetyl-alpha-D-muramoyl-L-alanyl-D-glutamyl-meso-2,6-diaminopimeloyl-D-alanyl-D-alanine + UDP-N-acetyl-alpha-D-glucosamine = di-trans,octa-cis-undecaprenyl diphospho-[N-acetyl-alpha-D-glucosaminyl-(1->4)]-N-acetyl-alpha-D-muramoyl-L-alanyl-D-glutamyl-meso-2,6-diaminopimeloyl-D-alanyl-D-alanine + UDP + H(+) [RHEA:31227]
  Location: Cell inner membrane; Peripheral membrane protein; Cytoplasmic side
  Function: Cell wall formation. Catalyzes the transfer of a GlcNAc subunit on undecaprenyl-pyrophosphoryl-MurNAc-pentapeptide (lipid intermediate I) to form undecaprenyl-pyrophosphoryl-MurNAc-(pentapeptide)GlcNAc (lipid intermediate II).
  Evidence for the pathway: by sequence model
Member: Glutamate racemase, gene murI (PC1_0193), UniProt C6DHQ3, EC 5.1.1.3
  L-glutamate = D-glutamate [RHEA:12813]
  Evidence for the pathway: by sequence model
